EC 1.3.1.24: biliverdin reductase (BRENDA) (part 3 of 4)

Watanabe, A.; Hirata, K.; Hagiwara, Y.; Yutani, Y.; Sugishima, M.; Yamamoto, M.; Fukuyama, K.; Wada, K. Expression, purification and preliminary X-ray crystallographic analysis of cyanobacterial biliverdin reductase (2011), Acta Crystallogr. Sect. F, 67, 313-317.
Organisms: Synechocystis sp.
Crystal structure: an X-ray diffraction experiment using a native BVR crystal is performed on the BL38B1 beamline. The crystal belongs to the orthorhombic space group P2-1-2-1-2-1, with unit-cell parameters a = 58.8, b = 88.4, c = 132.6 A. A complete data set is collected to a resolution of 2.34 A
Cloning: overexpressed in Escherichia coli as a His-tagged fusion protein
Purification: using affinity purification
Names used: biliverdin reductase; BVR; slr1784

Barone, E.; Di Domenico, F.; Cenini, G.; Sultana, R.; Cini, C.; Preziosi, P.; Perluigi, M.; Mancuso, C.; Butterfield, D.A. Biliverdin reductase--a protein levels and activity in the brains of subjects with Alzheimer disease and mild cognitive impairment (2011), Biochim. Biophys. Acta, 1812, 480-487.
Organisms: Homo sapiens
Expression: up-regulated (up-regulation is found in the hippocampus of subjects with Alzheimer disease in its earliest form)
Source tissue: cerebellum; hippocampus
Post-translational modification: phosphoprotein (a significant reduction in the phosphorylation of serine, threonine and tyrosine residues of biliverdin reductase-A is found which is paralleled by a marked reduction in its reductase activity)
Temperature optimum: 37 °C (assay at)
Names used: biliverdin reductase A

Reed, J.R.; Huber, W.J.; Backes, W.L. Human heme oxygenase-1 efficiently catabolizes heme in the absence of biliverdin reductase (2010), Drug Metab. Dispos., 38, 2060-2066.
Organisms: Homo sapiens
Function: metabolism (it is shown that the rates of sHO-1 (shortened form of heme oxygenase-1) metabolism in the presence and absence of BVR are equal)
Cloning: recombinant BVR is used
Names used: biliverdin reductase; BVR

Song, S.; Wang, S.; Ma, J.; Yao, L.; Xing, H.; Zhang, L.; Liao, L.; Zhu, D. Biliverdin reductase/bilirubin mediates the anti-apoptotic effect of hypoxia in pulmonary arterial smooth muscle cells through ERK1/2 pathway (2013), Exp. Cell Res., 319, 1973-1987.
Organisms: Rattus norvegicus
Function: malfunction (using BVR siRNA, blocking generation of bilirubin, reverses the effect of hypoxia on enhancing cell survival and apoptotic protein (Bcl-2, procasepase-9, procasepase-3) expression, preventing nuclear shrinkage, DNA fragmentation and mitochondrial depolarization in starved pulmonary arterial smooth muscle cell, which are recovered by exogenous bilirubin. The inhibitory effect of bilirubin on pulmonary arterial smooth muscle cell apoptosis under hypoxic condition is blocked by the inhibitor of ERK1/2 pathway)
Expression: up-regulated (about 56% of the BVR expression in total lung tissue is increased by hypoxia); up-regulated (up-regulated in levels of protein and mRNA by hypoxia in pulmonary arterial smooth muscle cell)
Source tissue: lung; smooth muscle (pulmonary arterial smooth muscle cell)
Names used: biliverdin reductase; BVR

Kim, S.Y.; Kang, H.T.; Choi, H.R.; Park, S.C. Biliverdin reductase A in the prevention of cellular senescence against oxidative stress (2011), Exp. Mol. Med., 43, 15-23.
Organisms: Homo sapiens
Substrates and products: bilirubin + NADP+ -> biliverdin + NADPH + H+
Function: physiological function (BLVRA may be among the most effective physiological reactive oxygen species scavenging systems and may play an important role in regulating cellular senescence); physiological function (H2O2 markedly induces BLVRA activity in young human diploid fibroblasts, but not in senescent human diploid fibroblasts(HDF). Depletion of BLVRA reduces the H2O2-dependent induction of heme oxygenase-1 (HO-1) in young human diploid fibroblasts, but not in senescent cells. Lentiviral RNAi transfected stable primary HDFs with reduced BLVRA expression show upregulation of the CDK inhibitor family members p16, p53, and p21, followed by cell cycle arrest in G0-G1 phase with high expression of senescence-associated beta-galactosidase)
Source tissue: fibroblast
pH optimum: 8.5 (assay at)
Temperature optimum: 37 °C (assay at)
Names used: biliverdin reductase A; BLVRA

Gibbs, P.E.; Miralem, T.; Maines, M.D. Characterization of the human biliverdin reductase gene structure and regulatory elements: promoter activity is enhanced by hypoxia and suppressed by TNF-alpha-activated NF-kappaB (2010), FASEB J., 24, 3239-3254.
Organisms: Homo sapiens
Specific activity: hypoxia activates hBVR activity
Expression: up-regulated (hypoxia positively regulates hBVR promoter); up-regulated (overexpression of IkappaB increases hBVR mRNA); up-regulated (TNF-alpha negatively regulates hBVR promoter)
Localisation: cytoplasm (in normoxic cells, hBVR is located primarily in the cytoplasm, with some protein also being seen in the nucleus); nucleus (hBVR is detected in the nucleus at 1, 2, and 4 h after hypoxia, at which times its kinase and reductase activities are increased)
Names used: biliverdin reductase

Miralem, T.; Lerner-Marmarosh, N.; Gibbs, P.E.; Tudor, C.; Hagen, F.K.; Maines, M.D. The human biliverdin reductase-based peptide fragments and biliverdin regulate protein kinase C? activity: the peptides are inhibitors or substrate for the protein kinase C (2012), J. Biol. Chem., 287, 24698-24712.
Organisms: Homo sapiens
Natural substrates and products: hBVR binds to Goodpasture antigen-binding protein and down-regulates its TNF-alpha-stimulated kinase activity
Function: physiological function (hBVR suppresses Goodpasture antigen-binding protein autophosphorylation in a concentration-dependent manner. The inhibitory effect of hBVR on GPBP kinase activity extended to its ability to phosphorylate its substrate, GPA-derived peptide); physiological function (TNF-alpha alpha-NF-kappaB-dependent expression of Goodpasture antigen-binding protein is regulated by biliverdin reductase)
Variants: C281A/C292A/C293A (C-terminal fragment 272-296 in which cysteine residues are replaced by alanine do not interact with Goodpasture antigen-binding protein whereas wild-type C-terminal fragment 276-296 does)
Cloning: expressed in Escherichia coli
Names used: biliverdin reductase; hBVR

Barone, E.; Mancuso, C.; Di Domenico, F.; Sultana, R.; Murphy, M.P.; Head, E.; Butterfield, D.A. Biliverdin reductase-A: a novel drug target for atorvastatin in a dog pre-clinical model of Alzheimer disease (2012), J. Neurochem., 120, 135-146.
Organisms: Canis lupus familiaris
Function: physiological function (BVR-A up-regulation and post-translational modifications significantly correlate with beta-secretase protein levels in the brain)
Expression: up-regulated (atorvastatin significantly increases BVR-A protein levels, phosphorylation and activity only in parietal cortex)
Source tissue: brain; cerebellum; cerebral cortex; liver
Post-translational modification: phosphoprotein (atorvastatin significantly increases tyrosine phosphorylation)
Temperature optimum: 37 °C (assay at)
Names used: Biliverdin reductase-A; BVR-A

Fu, G.; Liu, H.; Doerksen, R.J. Molecular modeling to provide insight into the substrate binding and catalytic mechanism of human biliverdin-IXalpha reductase (2012), J. Phys. Chem. B, 116, 9580-9594.
Organisms: Homo sapiens
Reaction and mechanism: bilirubin + NAD(P)+ = biliverdin + NAD(P)H + H+ (induced fit docking is emplyed to study the substrate binding modes to hBVR-A of biliverdin-IXalpha and four analogues. Substrate binding modes are examined further by performing molecular dynamics (MD) simulations followed by molecular mechanics Poisson-Boltzmann surface area (MM-PBSA) calculations. On the basis of our calculations, the energetically preferred pathway consists of an initial protonation of the pyrrolic nitrogen on the biliverdin substrate followed by hydride transfer to yield the reduction product)
Names used: hBVR-A

Franklin, E.; Mantle, T.; Dunne, A. Activation of human biliverdin-IXalpha reductase by urea: generation of kinetically distinct forms during the unfolding pathway (2013), Biochim. Biophys. Acta, 1834, 2573-2578.
Organisms: Homo sapiens
Protein: BLVRA (P53004)
Natural substrates and products: biliverdin + NADH + H+ <=> bilirubin + NAD+; biliverdin + NADPH + H+ <=> bilirubin + NADP+
Cofactors: NADH; NADPH
Activators (+): Urea (the enzyme is activated at low concentrations of urea)
Inhibitors (-): Biliverdin; NAD+; NADP+
Ki: 0.00035 mM for NADP+ (in the presence of 3 M urea, at pH 7.2 and 25°C); 0.0016 mM for NADP+ (in the absence of urea, at pH 7.2 and 25°C); 0.028 mM for Biliverdin (in the absence of urea, at pH 7.2 and 25°C); 0.147 mM for Biliverdin (in the presence of 3 M urea, at pH 7.2 and 25°C); 0.3 mM for NAD+ (in the absence of urea, at pH 7.2 and 25°C); 1.7 mM for NAD+ (in the presence of 3 M urea, at pH 7.2 and 25°C)
KM: 0.001 mM for NADPH (in the absence of urea, at pH 7.2 and 25°C); 0.003 mM for NADPH (in the presence of 3 M urea, at pH 7.2 and 25°C); 0.33 mM for NADH (in the absence of urea, at pH 7.2 and 25°C); 2 mM for NADH (in the presence of 3 M urea, at pH 7.2 and 25°C)
Localisation: cytosol
Names used: biliverdin-IXalpha reductase; BVR-A

Huan, L.; Bao, C.; Chen, D.; Li, Y.; Lian, J.; Ding, J.; Huang, S.; Liang, L.; He, X. MicroRNA-127-5p targets the biliverdin reductase B/nuclear factor-kappaB pathway to suppress cell growth in hepatocellular carcinoma cells (2016), Cancer Sci., 107, 258-266.
Organisms: Homo sapiens
Natural substrates and products: biliverdin + NADH + H+ <=> bilirubin + NAD+; biliverdin + NADPH + H+ <=> bilirubin + NADP+
Cofactors: NADH; NADPH
Source tissue: hepatocellular carcinoma cell; SMMC-7721 cell; SNU-449 cell
Names used: biliverdin reductase B; BLVRB

Lee, S.J.; Kang, H.K.; Eum, W.S.; Park, J.; Choi, S.Y.; Kwon, H.Y. Tat-biliverdin reductase A protects INS-1 cells from human islet amyloid polypeptide-induced cytotoxicity by alleviating oxidative stress and ER stress (2017), Cell Biol. Int., 41, 514-524.
Organisms: Homo sapiens
Protein: BLVRA (P53004)
Natural substrates and products: biliverdin + NADH + H+ <=> bilirubin + NAD+; biliverdin + NADPH + H+ <=> bilirubin + NADP+
Cofactors: NADH; NADPH
Source tissue: INS-1 cell
Application: medicine (Tat-mediated transduction of biliverdin reductase A may provide a potential tool to ameliorate beta-cell deficit in pancreas with type 2 diabetes mellitus)
Names used: biliverdin reductase A; BLVRA

Chu, W.T.; Nesbitt, N.M.; Gnatenko, D.V.; Li, Z.; Zhang, B.; Seeliger, M.A.; Browne, S.; Mantle, T.J.; Bahou, W.F.; Wang, J. Enzymatic activity and thermodynamic stability of biliverdin IXbeta reductase are maintained by an active site serine (2017), Chemistry, 23, 1891-1900.
Organisms: Homo sapiens
Protein: BLVRB (P30043)
Natural substrates and products: biliverdin IXbeta + NADH + H+ <=> bilirubin + NAD+; biliverdin IXbeta + NADPH + H+ <=> bilirubin + NADP+
Cofactors: NADH; NADPH
KM: 0.0011 mM for NADPH (mutant enzyme W116F, at pH 7.2 and 30°C); 0.0016 mM for NADPH (mutant enzyme R39A, at pH 7.2 and 30°C); 0.0017 mM for NADPH (mutant enzyme W116A, at pH 7.2 and 30°C); 0.0024 mM for NADPH (wild type enzyme, at pH 7.2 and 30°C); 0.003 mM for NADPH (mutant enzyme R174A, at pH 7.2 and 30°C); 0.0045 mM for NADPH (mutant enzyme R124A, at pH 7.2 and 30°C); 0.0047 mM for NADPH (mutant enzyme R78A, at pH 7.2 and 30°C); 0.0049 mM for NADPH (mutant enzyme H132A, at pH 7.2 and 30°C); 0.0058 mM for NADPH (mutant enzyme S111L, at pH 7.2 and 25°C); 0.0067 mM for NADPH (mutant enzyme S111A, at pH 7.2 and 25°C); 0.0083 mM for NADPH (wild type enzyme, at pH 7.2 and 25°C); 0.029 mM for NADPH (mutant enzyme R35S, at pH 7.2 and 30°C); 0.059 mM for NADPH (mutant enzyme R35A, at pH 7.2 and 30°C); 0.107 mM for NADH (mutant enzyme R35S, at pH 7.2 and 30°C); 0.108 mM for NADH (mutant enzyme R35A, at pH 7.2 and 30°C); 0.118 mM for NADH (wild type enzyme, at pH 7.2 and 30°C); 0.15 mM for NADH (mutant enzyme R78A, at pH 7.2 and 30°C); 0.186 mM for NADH (mutant enzyme W116A, at pH 7.2 and 30°C); 0.305 mM for NADH (mutant enzyme R39A, at pH 7.2 and 30°C); 0.319 mM for NADH (mutant enzyme W116F, at pH 7.2 and 30°C)
kcat: 0.01 s-1 for NADPH (mutant enzyme S111L, at pH 7.2 and 25°C); 0.025 s-1 for NADPH (mutant enzyme S111A, at pH 7.2 and 25°C); 0.097 s-1 for NADPH (mutant enzyme R124A, at pH 7.2 and 30°C); 0.171 s-1 for NADPH (wild type enzyme, at pH 7.2 and 25°C); 0.237 s-1 for NADPH (mutant enzyme H132A, at pH 7.2 and 30°C); 0.237 s-1 for NADPH (wild type enzyme, at pH 7.2 and 30°C); 0.4 s-1 for NADPH (mutant enzyme R174A, at pH 7.2 and 30°C)
kcat/KM: 1.7 mM-1 s-1 for NADPH (mutant enzyme S111L, at pH 7.2 and 25°C); 3.7 mM-1 s-1 for NADPH (mutant enzyme S111A, at pH 7.2 and 25°C); 21 mM-1 s-1 for NADPH (wild type enzyme, at pH 7.2 and 25°C)
Variants: H132A (the mutant exhibits an increased Km value for NADPH compared to the wild type enzyme); R124A (the mutant exhibits an increased Km value for NADPH compared to the wild type enzyme); R174A (the mutant exhibits an increased Km value for NADPH compared to the wild type enzyme); R35A (the mutant exhibits a strongly increased Km value for NADPH compared to the wild type enzyme); R35S (the mutant exhibits a strongly increased Km value for NADPH compared to the wild type enzyme); R39A (the mutant exhibits a reduced Km value for NADPH compared to the wild type enzyme); R78A (the mutant exhibits an increased Km value for NADPH compared to the wild type enzyme); S111A (the mutant shows strongly reduced activity compared to the wild type enzyme); S111L (the mutant shows strongly reduced activity compared to the wild type enzyme); W116A (the mutant exhibits a reduced Km value for NADPH compared to the wild type enzyme); W116F (the mutant exhibits a reduced Km value for NADPH compared to the wild type enzyme)
Names used: biliverdin IXbeta reductase; BLVRB

Zhang, M.; Song, S.; Yi, Z.; Zhao, X.; Fu, L.; Wang, L.; Ma, C.; Mao, M.; Xing, Y.; Zhu, D. Human biliverdin reductase promotes EMT through the ERK1/2 signal pathway in breast cancer (2016), Eur. J. Pharmacol., 788, 45-53.
Organisms: Homo sapiens
Natural substrates and products: biliverdin + NADH + H+ <=> bilirubin + NAD+; biliverdin + NADPH + H+ <=> bilirubin + NADP+
Cofactors: NADH; NADPH
Expression: up-regulated (enzyme expression is up-regulated in breast cancer cells)
Localisation: cytoplasm; nucleus
Source tissue: breast epithelial cell; MCF-10A cell; MCF-7 cell; MDA-MB-231 cell; T-47D cell
Subunits: x * 37000, SDS-PAGE
Molecular weight: 37000 Da (x * 37000, SDS-PAGE)
Names used: BVR

Miralem, T.; Lerner-Marmarosh, N.; Gibbs, P.E.; Jenkins, J.L.; Heimiller, C.; Maines, M.D. Interaction of human biliverdin reductase with Akt/protein kinase B and phosphatidylinositol-dependent kinase 1 regulates glycogen synthase kinase 3 activity: a novel mechanism of Akt activation (2016), FASEB J., 30, 2926-2944.
Organisms: Homo sapiens
Protein: BLVRA (P53004)
Natural substrates and products: biliverdin + NADH + H+ <=> bilirubin + NAD+; biliverdin + NADPH + H+ <=> bilirubin + NADP+
Cofactors: NADH; NADPH
Activators (+): the enzyme is directly activated by insulin receptor kinase
Function: metabolism (the enzyme is a coactivator of Akt1 and a key mediator of the Akt1/glycogen synthase kinase 3 pathway)
Post-translational modification: phosphoprotein
Cloning: expressed in Escherichia coli BL-21 cells
Purification: Ni-NTA agarose column chromatography
Names used: biliverdin reductase A; BVR

Gibbs, P.E.; Miralem, T.; Maines, M.D. Biliverdin reductase: a target for cancer therapy? (2015), Front. Pharmacol., 6, 119.
Organisms: Homo sapiens
Natural substrates and products: biliverdin + NADH + H+ <=> bilirubin + NAD+; biliverdin + NADPH + H+ <=> bilirubin + NADP+
Substrates and products: protein kinase Cdelta is activated by the enzyme. Protein kinase Cdelta is not a substrate for the enzyme in vitro
Cofactors: NADH; NADPH
Function: physiological function (the cytoprotective role of the enzyme may be permissive for cancer/tumor growth. The enzyme plays a role in transporting kinases to the membrane and nucleus and can also transport heme within the cell. The enzyme suppresses the activity of Goodpasture antigen-binding protein and hence limits the exposure of the epitope of Goodpasture antigen, thus limiting autoimmunity)
Expression: up-regulated (the transcript and protein levels are increased in human tumors and the infiltrating T-cells, monocytes and circulating lymphocytes, as well as the circulating and infiltrating macrophages)
Localisation: cytosol; nucleus; plasma membrane
Source tissue: kidney; lymphocyte; macrophage; monocyte; renal tumor cell; T-cell
Names used: BVR

Hu, Z.; Pei, G.; Wang, P.; Yang, J.; Zhu, F.; Guo, Y.; Wang, M.; Yao, Y.; Zeng, R.; Liao, W.; Xu, G. Biliverdin reductase A (BVRA) mediates macrophage expression of interleukin-10 in injured kidney (2015), Int. J. Mol. Sci., 16, 22621-22635.
Organisms: Mus musculus
Protein: Blvra (Q9CY64)
Natural substrates and products: biliverdin + NADH + H+ <=> bilirubin + NAD+; biliverdin + NADPH + H+ <=> bilirubin + NADP+
Cofactors: NADH; NADPH
Function: physiological function (the enzyme mediates interleukin-10 expression in macrophages)
Source tissue: kidney; L-929 cell; macrophage
Subunits: x * 33000, SDS-PAGE
Molecular weight: 33000 Da (x * 33000, SDS-PAGE)
Names used: biliverdin reductase A; BVRA

Spencer, A.L.; Bagai, I.; Becker, D.F.; Zuiderweg, E.R.; Ragsdale, S.W. Protein/protein interactions in the mammalian heme degradation pathway: heme oxygenase-2, cytochrome P450 reductase, and biliverdin reductase (2014), J. Biol. Chem., 289, 29836-29858.
Organisms: Homo sapiens
Natural substrates and products: biliverdin + NADH + H+ <=> bilirubin + NAD+; biliverdin + NADPH + H+ <=> bilirubin + NADP+
Cofactors: NADH; NADPH
Subunits: x * 33000, SDS-PAGE
Molecular weight: 33000 Da (x * 33000, SDS-PAGE)
Cloning: expressed in Escherichia coli BL21(DE3)-RIL cells
Purification: glutathione-Sepharose column chromatography, and Superdex 200 gel filtration
Names used: BVR

D'Amours, O.; Frenette, G.; Caron, P.; Belleannee, C.; Guillemette, C.; Sullivan, R. Evidences of biological functions of biliverdin reductase A in the bovine epididymis (2016), J. Cell. Physiol., 231, 1077-1089.
Organisms: Bos taurus
Natural substrates and products: biliverdin + NADH + H+ <=> bilirubin + NAD+; biliverdin + NADPH + H+ <=> bilirubin + NADP+
Cofactors: NADH; NADPH
Source tissue: caput epididymal fluid; epididymis; testis
Subunits: x * 34000, SDS-PAGE
Molecular weight: 34000 Da (x * 34000, SDS-PAGE)
Cloning: expressed in Escherichia coli BL21(DE3) cells
Purification: CNBr-activated Sepharose column chromatography, and Superdex 200 gel filtration
Names used: biliverdin reductase A; BLVRA

Pallua, J.D.; Schaefer, G.; Seifarth, C.; Becker, M.; Meding, S.; Rauser, S.; Walch, A.; Handler, M.; Netzer, M.; Popovscaia, M.; Osl, M.; Baumgartner, C.; Lindner, H.; Kremser, L.; Sarg, B.; Bartsch, G.; Huck, C.W.; Bonn, G.K.; Klocker, H. MALDI-MS tissue imaging identification of biliverdin reductase B overexpression in prostate cancer (2013), J. Proteomics, 91, 500-514.
Organisms: Homo sapiens
Protein: BLVRB (P30043)
Natural substrates and products: biliverdin + NADH + H+ <=> bilirubin + NAD+; biliverdin + NADPH + H+ <=> bilirubin + NADP+
Cofactors: NADH; NADPH
Source tissue: prostate cancer cell
Application: medicine (biliverdin reductase B is a prostate cancer marker)
Names used: biliverdin reductase B; BLVR subtype B

Takao, H.; Hirabayashi, K.; Nishigaya, Y.; Kouriki, H.; Nakaniwa, T.; Hagiwara, Y.; Harada, J.; Sato, H.; Yamazaki, T.; Sakakibara, Y.; Suiko, M.; Asada, Y.; Takahashi, Y.; Yamamoto, K.; Fukuyama, K.; Sugishima, M.; Wada, K. A substrate-bound structure of cyanobacterial biliverdin reductase identifies stacked substrates as critical for activity (2017), Nat. Commun., 8, 14397.
Organisms: Homo sapiens, Rattus norvegicus, Synechocystis sp. PCC 6803
Protein: BLVRA (P53004) [Homo sapiens]; Hmox1 (P06762) [Rattus norvegicus]; bvdR (P72782) [Synechocystis sp. PCC 6803]
Natural substrates and products: biliverdin + NADH + H+ <=> bilirubin + NAD+ [Rattus norvegicus, Homo sapiens, Synechocystis sp. PCC 6803]; biliverdin + NADPH + H+ <=> bilirubin + NADP+ [Rattus norvegicus, Homo sapiens, Synechocystis sp. PCC 6803]
Cofactors: NADH [Rattus norvegicus, Homo sapiens, Synechocystis sp. PCC 6803]; NADPH [Rattus norvegicus, Homo sapiens, Synechocystis sp. PCC 6803]
KM: 0.0018 mM for Biliverdin (wild type enzyme, at pH 5.8, temperature not specified in the publication) [Synechocystis sp. PCC 6803]; 0.0019 mM for Biliverdin (mutant enzyme S184A, at pH 5.8, temperature not specified in the publication) [Synechocystis sp. PCC 6803]; 0.0033 mM for Biliverdin (mutant enzyme R188A, at pH 5.8, temperature not specified in the publication) [Synechocystis sp. PCC 6803]; 0.0034 mM for Biliverdin (mutant enzyme T169A, at pH 5.8, temperature not specified in the publication) [Synechocystis sp. PCC 6803]; 0.0038 mM for Biliverdin (mutant enzyme Y98F, at pH 8.9, temperature not specified in the publication) [Homo sapiens]; 0.004 mM for Biliverdin (mutant enzyme Y102F, at pH 5.8, temperature not specified in the publication) [Synechocystis sp. PCC 6803]; 0.0046 mM for Biliverdin (wild type enzyme, at pH 8.9, temperature not specified in the publication) [Rattus norvegicus]; 0.0048 mM for Biliverdin (mutant enzyme K237A, at pH 5.8, temperature not specified in the publication) [Synechocystis sp. PCC 6803]; 0.0051 mM for Biliverdin (mutant enzyme R246A, at pH 5.8, temperature not specified in the publication) [Synechocystis sp. PCC 6803]; 0.0069 mM for Biliverdin (mutant enzyme R185A, at pH 5.8, temperature not specified in the publication) [Synechocystis sp. PCC 6803]; 0.0117 mM for Biliverdin (mutant enzyme Y97F, at pH 8.9, temperature not specified in the publication) [Rattus norvegicus]; 0.0126 mM for Biliverdin (mutant enzyme R185K, at pH 5.8, temperature not specified in the publication) [Synechocystis sp. PCC 6803]; 0.0207 mM for Biliverdin (wild type enzyme, at pH 8.9, temperature not specified in the publication) [Homo sapiens]; 0.0244 mM for Biliverdin (mutant enzyme R171A, at pH 8.9, temperature not specified in the publication) [Rattus norvegicus]; 0.0457 mM for Biliverdin (mutant enzyme R171E, at pH 8.9, temperature not specified in the publication) [Rattus norvegicus]; 0.0877 mM for Biliverdin (mutant enzyme R172A, at pH 8.9, temperature not specified in the publication) [Homo sapiens]; 0.1633 mM for Biliverdin (mutant enzyme R171K, at pH 8.9, temperature not specified in the publication) [Rattus norvegicus]
kcat: 0.7 s-1 for Biliverdin (mutant enzyme R171E, at pH 8.9, temperature not specified in the publication) [Rattus norvegicus]; 0.7 s-1 for Biliverdin (mutant enzyme R185A, at pH 5.8, temperature not specified in the publication) [Synechocystis sp. PCC 6803]; 0.9 s-1 for Biliverdin (mutant enzyme R185K, at pH 5.8, temperature not specified in the publication) [Synechocystis sp. PCC 6803]; 2-3.7 s-1 for Biliverdin (mutant enzyme K237A, at pH 5.8, temperature not specified in the publication) [Synechocystis sp. PCC 6803]; 2.7 s-1 for Biliverdin (mutant enzyme Y102F, at pH 5.8, temperature not specified in the publication) [Synechocystis sp. PCC 6803]; 6 s-1 for Biliverdin (mutant enzyme R171A, at pH 8.9, temperature not specified in the publication) [Rattus norvegicus]; 7.1 s-1 for Biliverdin (wild type enzyme, at pH 5.8, temperature not specified in the publication) [Synechocystis sp. PCC 6803]; 11 s-1 for Biliverdin (mutant enzyme R246A, at pH 5.8, temperature not specified in the publication) [Synechocystis sp. PCC 6803]; 11.3 s-1 for Biliverdin (mutant enzyme S184A, at pH 5.8, temperature not specified in the publication) [Synechocystis sp. PCC 6803]; 13.1 s-1 for Biliverdin (mutant enzyme T169A, at pH 5.8, temperature not specified in the publication) [Synechocystis sp. PCC 6803]; 13.4 s-1 for Biliverdin (mutant enzyme R188A, at pH 5.8, temperature not specified in the publication) [Synechocystis sp. PCC 6803]; 13.6 s-1 for Biliverdin (mutant enzyme Y97F, at pH 8.9, temperature not specified in the publication) [Rattus norvegicus]; 14.7 s-1 for Biliverdin (mutant enzyme R171K, at pH 8.9, temperature not specified in the publication) [Rattus norvegicus]; 16.8 s-1 for Biliverdin (mutant enzyme Y98F, at pH 8.9, temperature not specified in the publication) [Homo sapiens]; 17.9 s-1 for Biliverdin (mutant enzyme R172A, at pH 8.9, temperature not specified in the publication) [Homo sapiens]; 69.3 s-1 for Biliverdin (wild type enzyme, at pH 8.9, temperature not specified in the publication) [Rattus norvegicus]; 94.8 s-1 for Biliverdin (wild type enzyme, at pH 8.9, temperature not specified in the publication) [Homo sapiens]
kcat/KM: 20 mM-1 s-1 for Biliverdin (mutant enzyme R171E, at pH 8.9, temperature not specified in the publication) [Rattus norvegicus]; 70 mM-1 s-1 for Biliverdin (mutant enzyme R185K, at pH 5.8, temperature not specified in the publication) [Synechocystis sp. PCC 6803]; 100 mM-1 s-1 for Biliverdin (mutant enzyme R171K, at pH 8.9, temperature not specified in the publication) [Rattus norvegicus]; 100 mM-1 s-1 for Biliverdin (mutant enzyme R185A, at pH 5.8, temperature not specified in the publication) [Synechocystis sp. PCC 6803]; 200 mM-1 s-1 for Biliverdin (mutant enzyme R171A, at pH 8.9, temperature not specified in the publication) [Rattus norvegicus]; 200 mM-1 s-1 for Biliverdin (mutant enzyme R172A, at pH 8.9, temperature not specified in the publication) [Homo sapiens]; 700 mM-1 s-1 for Biliverdin (mutant enzyme Y102F, at pH 5.8, temperature not specified in the publication) [Synechocystis sp. PCC 6803]; 1200 mM-1 s-1 for Biliverdin (mutant enzyme Y97F, at pH 8.9, temperature not specified in the publication) [Rattus norvegicus]; 2200 mM-1 s-1 for Biliverdin (mutant enzyme R246A, at pH 5.8, temperature not specified in the publication) [Synechocystis sp. PCC 6803]; 3900 mM-1 s-1 for Biliverdin (mutant enzyme T169A, at pH 5.8, temperature not specified in the publication) [Synechocystis sp. PCC 6803]; 3900 mM-1 s-1 for Biliverdin (wild type enzyme, at pH 5.8, temperature not specified in the publication) [Synechocystis sp. PCC 6803]; 4100 mM-1 s-1 for Biliverdin (mutant enzyme R188A, at pH 5.8, temperature not specified in the publication) [Synechocystis sp. PCC 6803]; 4400 mM-1 s-1 for Biliverdin (mutant enzyme Y98F, at pH 8.9, temperature not specified in the publication) [Homo sapiens]; 4600 mM-1 s-1 for Biliverdin (wild type enzyme, at pH 8.9, temperature not specified in the publication) [Homo sapiens]; 4900 mM-1 s-1 for Biliverdin (mutant enzyme K237A, at pH 5.8, temperature not specified in the publication) [Synechocystis sp. PCC 6803]; 5900 mM-1 s-1 for Biliverdin (mutant enzyme S184A, at pH 5.8, temperature not specified in the publication) [Synechocystis sp. PCC 6803]; 15100 mM-1 s-1 for Biliverdin (wild type enzyme, at pH 8.9, temperature not specified in the publication) [Rattus norvegicus]
Variants: K237A (the mutant shows increased catalytic efficiency compared to the wild type enzyme) [Synechocystis sp. PCC 6803]; R171A (the mutant shows strongly reduced catalytic efficiency compared to the wild type enzyme) [Rattus norvegicus]; R171E (the mutant shows strongly reduced catalytic efficiency compared to the wild type enzyme) [Rattus norvegicus]; R171K (the mutant shows strongly reduced catalytic efficiency compared to the wild type enzyme) [Rattus norvegicus]; R172A (the mutant shows strongly reduced catalytic efficiency compared to the wild type enzyme) [Homo sapiens]; R172E (inactive) [Homo sapiens]; R172K (inactive) [Homo sapiens]; R185A (the mutant shows reduced catalytic efficiency compared to the wild type enzyme) [Synechocystis sp. PCC 6803]; R185K (the mutant shows strongly reduced catalytic efficiency compared to the wild type enzyme) [Synechocystis sp. PCC 6803]; R188A (the mutant shows increased catalytic efficiency compared to the wild type enzyme) [Synechocystis sp. PCC 6803]; R246A (the mutant shows reduced catalytic efficiency compared to the wild type enzyme) [Synechocystis sp. PCC 6803]; S184A (the mutant shows increased catalytic efficiency compared to the wild type enzyme) [Synechocystis sp. PCC 6803]; T169A (the mutant shows wild type catalytic efficiency) [Synechocystis sp. PCC 6803]; Y102F (the mutant shows reduced catalytic efficiency compared to the wild type enzyme) [Synechocystis sp. PCC 6803]; Y97F (the mutant shows strongly reduced catalytic efficiency compared to the wild type enzyme) [Rattus norvegicus]; Y98F (the mutant shows about wild type catalytic efficiency) [Rattus norvegicus, Homo sapiens]
Crystal structure: apo-, NADP+-bound and biliverdin-NADP+ complex forms of the enzyme, hanging drop vapor diffusion method, using 15% (w/v) PEG 4,000, 50 mM Tris-HCl (pH 7.25), 0.2 M sodium acetate and 0.2 mM Cymal-2 [Homo sapiens]; apo-, NADP+-bound and biliverdin-NADP+ complex forms of the enzyme, hanging drop vapor diffusion method, using 15% (w/v) PEG 4,000, 50mM Tris-HCl (pH 7.25), 0.2M sodium acetate and 0.2mM Cymal-2 [Rattus norvegicus, Synechocystis sp. PCC 6803]
Cloning: expressed in Escherichia coli BL21(DE3) cells [Rattus norvegicus, Homo sapiens]; expressed in Escherichia coli C41(DE3) cells [Synechocystis sp. PCC 6803]
Purification: nickel affinity gel chromatography and Sephacryl S-200 gel filtration [Rattus norvegicus, Homo sapiens, Synechocystis sp. PCC 6803]
Names used: BVR [Rattus norvegicus, Homo sapiens, Synechocystis sp. PCC 6803]

Subhanova, I.; Muchova, L.; Lenicek, M.; Vreman, H.J.; Luksan, O.; Kubickova, K.; Kreidlova, M.; Zima, T.; Vitek, L.; Urbanek, P. Expression of biliverdin reductase A in peripheral blood leukocytes is associated with treatment response in HCV-infected patients (2013), PLoS ONE, 8, e57555.
Organisms: Homo sapiens
Protein: BLVRA (P53004)
Natural substrates and products: biliverdin + NADH + H+ <=> bilirubin + NAD+; biliverdin + NADPH + H+ <=> bilirubin + NADP+
Cofactors: NADH; NADPH
Expression: up-regulated (patients with chronic hepatitis C virus infection show significantly upregulated enzyme expression in peripheral blood leukocytes)
Source tissue: peripheral blood leukocyte
Names used: biliverdin reductase A; BLVRA

Ahmed, F.H.; Mohamed, A.E.; Carr, P.D.; Lee, B.M.; Condic-Jurkic, K.; O'Mara, M.L.; Jackson, C.J. Rv2074 is a novel F420H2-dependent biliverdin reductase in Mycobacterium tuberculosis (2016), Protein Sci., 25, 1692-1709.
Organisms: Mycobacterium tuberculosis, Mycobacterium tuberculosis H37Rv
Natural substrates and products: biliverdin + coenzyme F420 + H+ -> bilirubin + reduced coenzyme F420 [Mycobacterium tuberculosis, Mycobacterium tuberculosis H37Rv]
Cofactors: coenzyme F420 [Mycobacterium tuberculosis]
Crystal structure: hanging drop vapor diffusion method, using 27% (w/v) PEG 3350, 0.2M MgCl2 and 0.1 M BisTris at pH 5.5 [Mycobacterium tuberculosis]
Purification: Ni-NTA resin column chromatography, HisTrap column chromatography and Superdex 75 gel filtration [Mycobacterium tuberculosis]
Names used: F-BVR [Mycobacterium tuberculosis]; F420H2-dependent biliverdin reductase [Mycobacterium tuberculosis]; Rv2074 [Mycobacterium tuberculosis]

O'Brien, L.; Hosick, P.A.; John, K.; Stec, D.E.; Hinds, T.D. Biliverdin reductase isozymes in metabolism (2015), Trends Endocrinol. Metab., 26, 212-220.
Organisms: Homo sapiens
Protein: BLVRB (P30043), BLVRA (P53004)
Natural substrates and products: biliverdin IXalpha + NADH + H+ <=> bilirubin IXalpha + NAD+ (substrate for isoform BVRA); biliverdin IXalpha + NADPH + H+ <=> bilirubin IXalpha + NADP+ (substrate for isoform BVRA); biliverdin IXbeta + NADH + H+ <=> bilirubin IXbeta + NAD+ (substrate for isoform BVRB); biliverdin IXbeta + NADPH + H+ <=> bilirubin IXbeta + NADP+ (substrate for isoform BVRB)
Cofactors: NADH; NADPH
Function: metabolism (isoform BVRA interacts with components in both the PI3-kinase/Akt and the IRK/IRS/PI3-kinase/MAPK pathyway); physiological function (the enzyme protects against glucose intolerance and diabetes by affecting the pancreatic islet. Isoform BVRA enhances protein kinase CbetaII localization at the cellular membrane and also modulates protein kinase Cdelta and protein kinase Czeta)
Source tissue: brain; liver; lung; placenta
Names used: BVRA (isoform); BVRB (isoform)